Pathway figure: LTBP2 inhibits prostate cancer progression and metastasis via the PI3K/AKT signaling pathway
Paper: LTBP2 inhibits prostate cancer progression and metastasis via the PI3K/AKT signaling pathway. Xiaowen Zhang, et al. Exp Ther Med. 2022 Sep;24(3):563. PMC9400130, F1

Caption: Flow chart of the work on screening and identifying a key gene associated with biochemical recurrence of prostate cancer and validating some potential biological functions. PCa, prostate cancer; GO, Gene Ontology; KEGG, Kyoto Encyclopedia of Genes and Genomes; DO, Disease Ontology; DEGs, differentially expressed genes; Lasso, least absolute shrinkage and selection operator; SVM-RFE, support vector machine with recursive feature elimination; PPI, protein-protein interaction; MCODE, molecular complex detection; GSEA, gene set enrichment analysis; ROC, receiver operating characteristic; TCGA, The Cancer Genome ATLAS; PRAD, prostate adenocarcinoma; LTBP2, latent transforming growth factor β-binding protein 2; ceRNA, competitive endogenous RNA; TME, tumor microenvironment.
